Left side:
- 5-hydroxy-3-methyl-L-tyrosine [5-hydroxy-3-methyl-L-tyrosine zwitterion]: CHEBI:78241; formula C10H13NO4, charge 0; SMILES Cc1cc(C[C@H]([NH3+])C(=O)[O-])cc(O)c1O
- S-adenosyl-L-methionine [S-adenosyl-L-methionine zwitterion]: CHEBI:59789; formula C15H23N6O5S, charge 1; SMILES C[S+](CC[C@H]([NH3+])C(=O)[O-])C[C@H]1O[C@@H](n2cnc3c(N)ncnc32)[C@H](O)[C@@H]1O
Right side:
- 5-hydroxy-3-methyl-O-methyl-L-tyrosine [3-hydroxy-O,5-dimethyl-L-tyrosine zwitterion]: CHEBI:87846; formula C11H15NO4, charge 0; SMILES COc1c(C)cc(C[C@H]([NH3+])C(=O)[O-])cc1O
- S-adenosyl-L-homocysteine [S-adenosyl-L-homocysteine zwitterion]: CHEBI:57856; formula C14H20N6O5S, charge 0; SMILES Nc1ncnc2c1ncn2[C@@H]1O[C@H](CSCC[C@H]([NH3+])C(=O)[O-])[C@@H](O)[C@H]1O
- H(+) [hydron]: CHEBI:15378; formula H, charge 1; SMILES [H+]
Reaction SMILES (left to right): CC1=C(O)C(O)=CC(C[C@H]([NH3+])C(=O)[O-])=C1.C[S+](CC[C@H]([NH3+])C(=O)[O-])C[C@H]1O[C@@H](N2C=NC3=C2N=CN=C3N)[C@H](O)[C@@H]1O>>COC1=C(O)C=C(C[C@H]([NH3+])C(=O)[O-])C=C1C.NC1=NC=NC2=C1N=CN2[C@@H]1O[C@H](CSCC[C@H]([NH3+])C(=O)[O-])[C@@H](O)[C@H]1O.[H+]
Status: approved, chemically balanced.

Enzymes curated in Swiss-Prot (1 proteins, 1 organisms):
- Streptomyces lavendulae: sfmM3, O-methyltransferase SfmM3 (B0CN39; curator inference; PMID:22187429)

Literature: PMID:22187429

These participants make up RHEA:47752: 5-hydroxy-3-methyl-L-tyrosine + S-adenosyl-L-methionine = 5-hydroxy-3-methyl-O-methyl-L-tyrosine + S-adenosyl-L-homocysteine + H(+)
Cross-references: MetaCyc RXN-16722
